Metabolic reprogramming drives HCC progression
The role of metabolic reprogramming in liver cancer and its clinical perspectives. Mengxiao Lu, et al. Front Oncol. 2024;14(NA). PMC11602425, F2

Metabolic reprogramming drives HCC progression. In HCC, oncogenic factors stimulate the abnormal activation of various metabolic enzymes. Glucose is taken up by cancer cells and converted into pyruvate via glycolysis. While the majority of pyruvate is fermented to lactate, a smaller portion is transported into mitochondria and converted to acetyl-CoA, fueling the TCA cycle and OXPHOS. Cancer cells also show enhanced lipid uptake and synthesis, storing lipids or utilizing them for beta-oxidation in mitochondria. Amino acids, such as glutamine, replenish the TCA cycle through conversion to alpha-ketoglutarate. The PPP, a branch of glycolysis, produces ribulose-5-phosphate, NADPH, and precursors for the biosynthesis of cholesterol, fatty acids, and nucleotides, as well as reducing glutathione. Additionally, the serine synthesis pathway branches from glycolysis, with SHMT converting serine to glycine, generating THF and 5,10-methylene-THF for DNA and RNA synthesis, or conversion to the methyl-donor S-adenosylmethionine

Automatic matches of the figure's words to Homo sapiens gene names (unchecked): MTOR, PAX5, IKZF1, G6PD, PGD, MYC, HK2, TIGAR, F2, LDHA, SHMT2, PDK1, IDH2, FH, SIRT4, TXN, SHD, GLS
